alpha-Linolenic acid metabolism

ModelSEED model template for human. Each reaction is followed by the functional roles that bring it into a model.

NADP + OPC-8:0 <=> NADPH + H+ + 12-OPDA (rxn02441; conditional)
O2 + Linolenate <=> 9(S)-HPOT (rxn07654; conditional)
  requires: linoleate 13S-lipoxygenase (EC 1.13.11.12)
9(S)-HPOT <=> H2O + 9,10-EOT (rxn07655; conditional)
9,10-EOT <=> 10-OPDA (rxn07656; gapfilling)
O2 + Linolenate <=> 13(S)-HPOT (rxn07659; conditional)
  requires: linoleate 13S-lipoxygenase (EC 1.13.11.12)
13(S)-HPOT <=> H2O + 12,13(S)-EOT (rxn07653; conditional)
12,13(S)-EOT <=> 12-OPDA (rxn02442; conditional)
ATP + CoA + OPC-8:0 <=> PPi + AMP + OPC8-CoA (rxn07677; conditional)
3-Hydroxy-OPC8-CoA <=> H2O + trans-2-Enoyl-OPC8-CoA (rxn07679; conditional)
FAD + OPC8-CoA <=> FADH2 + trans-2-Enoyl-OPC8-CoA (rxn07678; conditional)
NAD + 3-Hydroxy-OPC8-CoA <=> NADH + H+ + 3-Oxo-OPC8-CoA (rxn07680; conditional)
  requires: long-chain-3-hydroxyacyl-CoA dehydrogenase (EC 1.1.1.211) OR 3-hydroxyacyl-CoA dehydrogenase (EC 1.1.1.35)
Acetyl-CoA + OPC6-CoA <=> CoA + 3-Oxo-OPC8-CoA (rxn07681; conditional)
3-Hydroxy-OPC6-CoA <=> H2O + trans-2-Enoyl-OPC6-CoA (rxn07683; conditional)
FAD + OPC6-CoA <=> FADH2 + trans-2-Enoyl-OPC6-CoA (rxn07682; conditional)
NAD + 3-Hydroxy-OPC6-CoA <=> NADH + H+ + 3-Oxo-OPC6-CoA (rxn07684; conditional)
  requires: long-chain-3-hydroxyacyl-CoA dehydrogenase (EC 1.1.1.211) OR 3-hydroxyacyl-CoA dehydrogenase (EC 1.1.1.35)
Acetyl-CoA + OPC4-CoA <=> CoA + 3-Oxo-OPC6-CoA (rxn07685; conditional)
3-Hydroxy-OPC4-CoA <=> H2O + trans-2-Enoyl-OPC4-CoA (rxn07687; conditional)
FAD + OPC4-CoA <=> FADH2 + trans-2-Enoyl-OPC4-CoA (rxn07686; conditional)
NAD + 3-Hydroxy-OPC4-CoA <=> NADH + H+ + 3-Oxo-OPC4-CoA (rxn07688; conditional)
  requires: long-chain-3-hydroxyacyl-CoA dehydrogenase (EC 1.1.1.211) OR 3-hydroxyacyl-CoA dehydrogenase (EC 1.1.1.35)
9(S)-HPOT <=> H2O + Colnelenic acid (rxn07657; conditional)
9(S)-HPOT <=> 9-Oxononanoic acid + 3,6-Nonadienal (rxn07658; gapfilling)
13(S)-HPOT <=> 3-Hexenal + 12-Oxo-9(Z)-dodecenoic acid (rxn07660; gapfilling)
12-Oxo-9(Z)-dodecenoic acid <=> Traumatin (rxn07662; conditional)